TRIM22: pathway-derived functional interactions
Reactome functional interaction network. Organism: Homo sapiens.

TRIM22 is acted on by [expression control] STAT2, TP53.